MGAT1-SLC35A2(splice variant 2) complex
Homo sapiens, CORUM

One of the subunits of this complex is a splice variant 2 of SLC35A2 protein.

Synonyms: Mgat1-UGT1 complex
Functions: Golgi membrane; UDP-galactose transmembrane transport
Cell line: HEK293T cells
Purification: fluorescence polarization spectroscopy; fluorescent resonance energy transfer
Reference: PMID 25944901

Subunits (2):
- MGAT1 (alpha-1,3-mannosyl-glycoprotein 2-beta-N-acetylglucosaminyltransferase): Alpha-1,3-mannosyl-glycoprotein 2-beta-N-acetylglucosaminyltransferase
- SLC35A2 (solute carrier family 35 member A2): UDP-galactose translocator
